Glutamatergic synapse
Signed signalling graph, receptors to effectors. Organism: Homo sapiens.
Genes (94): ADCY1, ADCY2, ADCY3, ADCY4, ADCY5, ADCY6, ADCY7, ADCY8, ADCY9, CACNA1A, DLG4, GNAI1, GNAI2, GNAI3, GNAO1, GNAQ, GNAS, GNB1, GNB2, GNB3, GNB4, GNB5, GNG10, GNG11, GNG12, GNG13, GNG2, GNG3, GNG4, GNG5, GNG7, GNG8, GNGT1, GNGT2, GRIA1, GRIA2, GRIA3, GRIA4, GRIK1, GRIK2, GRIK3, GRIK4, GRIK5, GRIN1, GRIN2A, GRIN2B, GRIN2C, GRIN2D, GRIN3A, GRIN3B, GRK2, GRK3, GRM1, GRM2, GRM3, GRM4, GRM5, GRM6, GRM7, GRM8, HOMER1, HOMER2, HOMER3, ITPR1, ITPR2, ITPR3, JMJD7-PLA2G4B, KCNJ3, MAPK1, MAPK3, PLA2G4A, PLA2G4B, PLA2G4C, PLA2G4D, PLA2G4E, PLA2G4F, PLCB1, PLCB2, PLCB3, PLCB4, PLD1, PLD2, PPP3CA, PPP3CB, PPP3CC, PPP3R1, PPP3R2, PRKACA, PRKACB, PRKACG, PRKCA, PRKCB, PRKCG, TRPC1

- L-glutamic acid activates (+) GRM5; GRM2; GRM6; GRIK1; GRIA1; GRIN3A DLG4; GRM1 HOMER3; GRM4; GRM3
- GRM4 activates (+) GNAI1
- GRM2 (any of GRM2, GRM3) activates (+) GNAI1
- GRM4 (any of GRM4, GRM8) activates (+) GNB5
- GRIA1 (any of GRIA1, GRIA2, GRIA3, GRIA4) activates (+) Ligand-gated ion channel
- GRIK1 (any of GRIK1, GRIK2, GRIK3, GRIK4, GRIK5) activates (+) Ligand-gated ion channel
- GRM6 (any of GRM6, GRM7, GRM8) activates (+) GNAI1
- GNAI1 (any of GNAI1, GNAI2, GNAI3, GNAO1) inhibits (-) ADCY1
- GRM2 (any of GRM2, GRM3) activates (+) GNB5; ADRBK1
- PPP3CA (any of PPP3CA, PPP3CB, PPP3CC, PPP3R1, PPP3R2) activates (+) GRM1 HOMER3
- GRM1 HOMER3 (any of GRM1, GRM5, HOMER3, HOMER2, HOMER1) activates (+) GNAS; GNAQ; TRPC1; GRIN3A DLG4
- GRIN3A DLG4 (any of GRIN3A, GRIN3B, GRIN1, GRIN2A, GRIN2B, GRIN2C, GRIN2D, DLG4) activates (+) Ligand-gated ion channel / Exocytosis
- TRPC1 activates (+) Ion channel
- GNAQ activates (+) PLCB1
- PLCB1 (any of PLCB1, PLCB2, PLCB3, PLCB4) activates (+) 1D-myo-inositol 1,4,5-trisphosphate; diglyceride
- diglyceride activates (+) PRKCA
- 1D-myo-inositol 1,4,5-trisphosphate activates (+) ITPR1 HOMER3 HOMER3
- ITPR1 HOMER3 HOMER3 (any of ITPR1, ITPR2, ITPR3, HOMER3, HOMER2, HOMER1, HOMER3, HOMER2, HOMER1) activates (+) Ligand-gated ion channel
- GNAS activates (+) ADCY1
- ADCY1 (any of ADCY1, ADCY2, ADCY3, ADCY5, ADCY6, ADCY7, ADCY8, ADCY9, ADCY4) activates (+) L-glutamine
- L-glutamine activates (+) PRKACA
- PRKACA (any of PRKACA, PRKACB, PRKACG) activates (+) Apoptosis
- calcium atom activates (+) PRKCA
- PRKCA (any of PRKCA, PRKCB, PRKCG) activates (+) PLA2G4B; PLD1; MAPK1
- MAPK1 (any of MAPK1, MAPK3) activates (+) Apoptosis
- PLD1 (any of PLD1, PLD2) activates (+) Lipid degradation
- PLA2G4B (any of PLA2G4B, PLA2G4E, PLA2G4F, PLA2G4D, PLA2G4A, PLA2G4C, JMJD7-PLA2G4B) activates (+) Lipid degradation
- GRM7 activates (+) GNB5
- GNB5 (any of GNB5, GNAI1, GNAI2, GNAI3, GNAO1, GNB1, GNB2, GNB3, GNG3, GNG4, GNG5, GNG7, GNG10, GNG11, GNGT1, GNGT2, GNG13, GNG2, GNG12, GNB4, GNG8) activates (+) KCNJ3
- GNB5 (any of GNB5, GNAI1, GNAI2, GNAI3, GNAO1, GNB1, GNB2, GNB3, GNG3, GNG4, GNG5, GNG7, GNG10, GNG11, GNGT1, GNGT2, GNG13, GNG2, GNG12, GNB4, GNG8) inhibits (-) ADCY1; CACNA1A
- ADCY1 (any of ADCY1, ADCY2, ADCY3, ADCY5, ADCY6, ADCY7, ADCY8, ADCY9, ADCY4) activates (+) 3',5'-cyclic AMP
- 3',5'-cyclic AMP activates (+) PRKACA
- KCNJ3 inhibits (-) CACNA1A
- CACNA1A activates (+) Ion channel